Acetyl-CoA biosynthesis in Mycoplasmopsis pulmonis (strain UAB CTIP) (Mycoplasma pulmonis)

Class: Metabolic intermediate biosynthesis

Sub-pathway: acetyl-CoA from acetate
Step 1 of 2: Acetate kinase, gene ackA (MYPU_2380), UniProt Q98QX2, EC 2.7.2.1
  acetate + ATP = acetyl phosphate + ADP [RHEA:11352]
  Cofactors: Mg(2+), Mn(2+)
  Location: Cytoplasm
  Evidence for the pathway: by sequence model
